N1-(alpha-D-ribosyl)-5-hydroxybenzimidazole (cpd15903) in ModelSEED biochemistry

formula C12H14N2O5, charge 0, mass 266.0

BiGG r5hbzi

Formed in:
- H2O + N1-(5-Phospho-alpha-D-ribosyl)-5-hydroxybenzimidazole <=> Phosphate + N1-(alpha-D-ribosyl)-5-hydroxybenzimidazole (rxn10597)
Consumed in:
- Adenosylcobinamide-GDP + N1-(alpha-D-ribosyl)-5-hydroxybenzimidazole <=> H+ + GMP + Adenosylcobalamin-HBI (rxn10429)